Chang2011_MetabolicNetworkReconstruction_ChlamydomonasReinhardtii (BioModels MODEL1106200000): Pyrimidine metabolism
Organism: Chlamydomonas reinhardtii
75 reactions and 46 genes.

1. dihydropyrimidine dehydrogenase (NADP+)
   5,6-dihydrouracil + NADP+ <=> H+ + NADPH + Uracil  (cytosol)
   Genes: CRv4_Au5.s13.g4640.t1

2. uracil phosphoribosyltransferase
   Diphosphate + UMP <=> 5-Phospho-alpha-D-ribose 1-diphosphate + Uracil  (cytosol)
   Genes: CRv4_Au5.s16.g6690.t1

3. orotate phosphoribosyltransferase
   Orotidine 5'-phosphate + Diphosphate <=> Orotate + 5-Phospho-alpha-D-ribose 1-diphosphate  (cytosol)
   Genes: CRv4_Au5.s1.g1947.t1

4. dihydroorotate oxidase
   (S)-Dihydroorotate + O2 <=> Hydrogen peroxide + Orotate  (cytosol)
   Genes: CRv4_Au5.s6.g13154.t1

5. dihydropyrimidinase, EC 3.5.2.2
   5,6-dihydrouracil + H2O <=> N-Carbamoyl-beta-alanine  (cytosol)
   Genes: CRv4_Au5.s2.g8740.t1

6. beta-ureidopropionase, EC 3.5.1.6
   N-Carbamoyl-beta-alanine + H+ + H2O => beta-Alanine + CO2 + Ammonium  (cytosol)
   Genes: CRv4_Au5.s1.g1425.t1

7. ATP:CDP phosphotransferase, mitochondria
   ATP + CDP => ADP + CTP  (mitochondria)
   Genes: CRv4_Au5.s26.g9990.t1

8. ATP:CMP phosphotransferase
   ATP + CMP => ADP + CDP  (cytosol)
   Genes: CRv4_Au5.s1.g1566.t1 or CRv4_Au5.s2.g8679.t1

9. ATP:CDP phosphotransferase
   ATP + CDP => ADP + CTP  (cytosol)
   Genes: CRv4_Au5.s12.g4237.t1 or CRv4_Au5.s16.g6072.t1 or CRv4_Au5.s16.g6147.t1 or CRv4_Au5.s26.g9990.t1

10. CTP phosphohydrolase
   CTP + H2O => CDP + H+ + Phosphate  (cytosol)
   Genes: CRv4_Au5.s6.g12868.t1

11. CDP phosphohydrolase, EC 3.6.1.5, 3.6.1.6
   CDP + H2O => CMP + H+ + Phosphate  (cytosol)
   Genes: CRv4_Au5.s6.g12868.t1

12. 2'-Deoxycytidine diphosphate:oxidized-thioredoxin 2'-oxidoreductase
   CDP + Reduced thioredoxin => dCDP + H2O + Oxidized thioredoxin  (cytosol)
   Genes: (CRv4_Au5.s12.g2932.t1 and CRv4_Au5.s12.g2898.t1 and CRv4_Au5.s12.g4161.t1) or (CRv4_Au5.s12.g2932.t1 and CRv4_Au5.s12.g2898.t1 and CRv4_Au5.s9.g15314.t1) or (CRv4_Au5.s12.g2932.t1 and CRv4_Au5.s12.g3262.t1 and CRv4_Au5.s12.g4161.t1) or (CRv4_Au5.s12.g2932.t1 and CRv4_Au5.s12.g3262.t1 and CRv4_Au5.s9.g15314.t1)

13. ATP:dCDP phosphotransferase
   ATP + dCDP => ADP + dCTP  (cytosol)
   Genes: CRv4_Au5.s12.g4237.t1 or CRv4_Au5.s16.g6072.t1 or CRv4_Au5.s16.g6147.t1 or CRv4_Au5.s26.g9990.t1

14. dCTP:cytidine 5'-phosphotransferase, EC 2.7.1.48
   Cytidine + dCTP => CMP + dCDP + H+  (cytosol)
   Genes: CRv4_Au5.s13.g4539.t1 or CRv4_Au5.s16.g6690.t1 or CRv4_Au5.s2.g8820.t1

15. dCTP:uridine 5'-phosphotransferase, EC 2.7.1.48
   dCTP + Uridine => dCDP + H+ + UMP  (cytosol)
   Genes: CRv4_Au5.s13.g4539.t1 or CRv4_Au5.s16.g6690.t1 or CRv4_Au5.s2.g8820.t1

16. UMP kinase, EC 2.7.4.14, 2.7.4.22, 2.7.4.4
   ATP + UMP => ADP + UDP  (cytosol)
   Genes: CRv4_Au5.s1.g1566.t1 or CRv4_Au5.s2.g8679.t1

17. Uridine 5'-monophosphate phosphohydrolase
   H2O + UMP => Phosphate + Uridine  (cytosol)
   Genes: CRv4_Au5.s10.g777.t1 or CRv4_Au5.s13.g4526.t1

18. ATP:uridine 5'-phosphotransferase
   ATP + Uridine => ADP + H+ + UMP  (cytosol)
   Genes: CRv4_Au5.s13.g4539.t1 or CRv4_Au5.s16.g6690.t1 or CRv4_Au5.s2.g8820.t1

19. dATP:uridine 5'-phosphotransferase, EC 2.7.1.48
   dATP + Uridine => dADP + H+ + UMP  (cytosol)
   Genes: CRv4_Au5.s13.g4539.t1 or CRv4_Au5.s16.g6690.t1 or CRv4_Au5.s2.g8820.t1

20. dGTP:uridine 5'-phosphotransferase, EC 2.7.1.48
   dGTP + Uridine => dGDP + H+ + UMP  (cytosol)
   Genes: CRv4_Au5.s13.g4539.t1 or CRv4_Au5.s16.g6690.t1 or CRv4_Au5.s2.g8820.t1

21. dTTP:uridine 5'-phosphotransferase, EC 2.7.1.48
   dTTP + Uridine => dTDP + H+ + UMP  (cytosol)
   Genes: CRv4_Au5.s13.g4539.t1 or CRv4_Au5.s16.g6690.t1 or CRv4_Au5.s2.g8820.t1

22. ATP:dTDP phosphotransferase
   ATP + dTDP => ADP + dTTP  (cytosol)
   Genes: CRv4_Au5.s12.g4237.t1 or CRv4_Au5.s16.g6072.t1 or CRv4_Au5.s16.g6147.t1 or CRv4_Au5.s26.g9990.t1

23. dTTP nucleotidohydrolase
   dTTP + H2O => dTDP + H+ + Phosphate  (cytosol)
   Genes: CRv4_Au5.s6.g12868.t1

24. dTDP phosphohydrolase, EC 3.6.1, 3.6.1.5
   dTDP + H2O => dTMP + H+ + Phosphate  (cytosol)
   Genes: CRv4_Au5.s6.g12868.t1

25. ATP:dTMP phosphotransferase
   ATP + dTMP => ADP + dTDP  (cytosol)
   Genes: CRv4_Au5.s3.g10960.t1 or CRv4_Au5.s3.g10961.t1

26. Thymidylate 5'-phosphohydrolase
   dTMP + H2O => Phosphate + Thymidine  (cytosol)
   Genes: CRv4_Au5.s10.g777.t1 or CRv4_Au5.s13.g4526.t1

27. ATP:thymidine 5'-phosphotransferase, EC 2.7.1.145, 2.7.1.21
   ATP + Thymidine => ADP + dTMP + H+  (cytosol)
   Genes: CRv4_Au5.s12.g2944.t1

28. dTTP:cytidine 5'-phosphotransferase, EC 2.7.1.48
   Cytidine + dTTP => CMP + dTDP + H+  (cytosol)
   Genes: CRv4_Au5.s13.g4539.t1 or CRv4_Au5.s16.g6690.t1 or CRv4_Au5.s2.g8820.t1

29. dUTP:uridine 5'-phosphotransferase, EC 2.7.1.48
   dUTP + Uridine => dUDP + H+ + UMP  (cytosol)
   Genes: CRv4_Au5.s13.g4539.t1 or CRv4_Au5.s16.g6690.t1 or CRv4_Au5.s2.g8820.t1

30. ATP:dUDP phosphotransferase
   ATP + dUDP => ADP + dUTP  (cytosol)
   Genes: CRv4_Au5.s12.g4237.t1 or CRv4_Au5.s16.g6072.t1 or CRv4_Au5.s16.g6147.t1 or CRv4_Au5.s26.g9990.t1

31. dUTP:cytidine 5'-phosphotransferase, EC 2.7.1.48
   Cytidine + dUTP => CMP + dUDP + H+  (cytosol)
   Genes: CRv4_Au5.s13.g4539.t1 or CRv4_Au5.s16.g6690.t1 or CRv4_Au5.s2.g8820.t1

32. dUTP nucleotidohydrolase
   dUTP + H2O => dUMP + H+ + Diphosphate  (cytosol)
   Genes: CRv4_Au5.s11.g2513.t1 or CRv4_Au5.s16.g6410.t1

33. dTMP kinase, EC 2.7.4.12, 2.7.4.13, 2.7.4.9
   ATP + dUMP => ADP + dUDP  (cytosol)
   Genes: CRv4_Au5.s3.g10960.t1 or CRv4_Au5.s3.g10961.t1

34. 2'-Deoxyuridine 5'-monophosphate phosphohydrolase, EC 3.1.3.5, 3.1.3.89
   dUMP + H2O => Deoxyuridine + Phosphate  (cytosol)
   Genes: CRv4_Au5.s10.g777.t1 or CRv4_Au5.s13.g4526.t1

35. ATP:deoxyuridine 5'-phosphotransferase, EC 2.7.1.145, 2.7.1.21
   ATP + Deoxyuridine => ADP + dUMP + H+  (cytosol)
   Genes: CRv4_Au5.s12.g2944.t1

36. GTP:uridine 5'-phosphotransferase
   GTP + Uridine => GDP + H+ + UMP  (cytosol)
   Genes: CRv4_Au5.s13.g4539.t1 or CRv4_Au5.s16.g6690.t1 or CRv4_Au5.s2.g8820.t1

37. ITP:uridine 5'-phosphotransferase
   ITP + Uridine => H+ + IDP + UMP  (cytosol)
   Genes: CRv4_Au5.s13.g4539.t1 or CRv4_Au5.s16.g6690.t1 or CRv4_Au5.s2.g8820.t1

38. UTP:uridine 5'-phosphotransferase, EC 2.7.1.48
   Uridine + UTP => H+ + UDP + UMP  (cytosol)
   Genes: CRv4_Au5.s13.g4539.t1 or CRv4_Au5.s16.g6690.t1 or CRv4_Au5.s2.g8820.t1

39. thioredoxin-disulfide reductase, cytosol
   H+ + NADPH + Oxidized thioredoxin => NADP+ + Reduced thioredoxin  (cytosol)
   Genes: (CRv4_Au5.s12.g4161.t1 and CRv4_Au5.s8.g14830.t1) or (CRv4_Au5.s12.g4161.t1 and CRv4_Au5.s2.g8777.t1) or (CRv4_Au5.s12.g4161.t1 and CRv4_Au5.s7.g14543.t1) or (CRv4_Au5.s9.g15314.t1 and CRv4_Au5.s8.g14830.t1) or (CRv4_Au5.s9.g15314.t1 and CRv4_Au5.s2.g8777.t1) or (CRv4_Au5.s9.g15314.t1 and CRv4_Au5.s7.g14543.t1)

40. 2'-Deoxycytidine 5'-triphosphate:oxydized-thioredoxin 2'-oxidoreductase
   CTP + Reduced thioredoxin => dCTP + H2O + Oxidized thioredoxin  (cytosol)
   Genes: (CRv4_Au5.s27.g10030.t1 and CRv4_Au5.s12.g4161.t1) or (CRv4_Au5.s27.g10030.t1 and CRv4_Au5.s9.g15314.t1)

41. 2'-Deoxyuridine 5'-diphosphate:oxidized-thioredoxin 2'-oxidoreductase
   Reduced thioredoxin + UDP => dUDP + H2O + Oxidized thioredoxin  (cytosol)
   Genes: (CRv4_Au5.s12.g2932.t1 and CRv4_Au5.s12.g2898.t1 and CRv4_Au5.s12.g4161.t1) or (CRv4_Au5.s12.g2932.t1 and CRv4_Au5.s12.g2898.t1 and CRv4_Au5.s9.g15314.t1) or (CRv4_Au5.s12.g2932.t1 and CRv4_Au5.s12.g3262.t1 and CRv4_Au5.s12.g4161.t1) or (CRv4_Au5.s12.g2932.t1 and CRv4_Au5.s12.g3262.t1 and CRv4_Au5.s9.g15314.t1)

42. 2'-Deoxyuridine 5'-triphosphate:oxydized-thioredoxin 2'-oxidoreductase
   Reduced thioredoxin + UTP => dUTP + H2O + Oxidized thioredoxin  (cytosol)
   Genes: (CRv4_Au5.s27.g10030.t1 and CRv4_Au5.s12.g4161.t1) or (CRv4_Au5.s27.g10030.t1 and CRv4_Au5.s9.g15314.t1)

43. ATP:dCDP phosphotransferase, mitochondria
   ATP + dCDP => ADP + dCTP  (mitochondria)
   Genes: CRv4_Au5.s26.g9990.t1

44. ATP:dCMP phosphotransferase
   ATP + dCMP => ADP + dCDP  (cytosol)
   Genes: CRv4_Au5.s1.g1566.t1 or CRv4_Au5.s2.g8679.t1

45. ATP:dTDP phosphotransferase, mitochondria
   ATP + dTDP => ADP + dTTP  (mitochondria)
   Genes: CRv4_Au5.s26.g9990.t1

46. ATP:dUDP phosphotransferase, mitochondria
   ATP + dUDP => ADP + dUTP  (mitochondria)
   Genes: CRv4_Au5.s26.g9990.t1

47. ATP:UDP phosphotransferase
   ATP + UDP => ADP + UTP  (cytosol)
   Genes: CRv4_Au5.s12.g4237.t1 or CRv4_Au5.s16.g6072.t1 or CRv4_Au5.s16.g6147.t1 or CRv4_Au5.s26.g9990.t1

48. UTP:ammonia ligase (ADP-forming)
   ATP + Ammonium + UTP => ADP + CTP + 2 H+ + Phosphate  (cytosol)
   Genes: CRv4_Au5.s9.g15596.t1

49. UTP:cytidine 5'-phosphotransferase, EC 2.7.1.48
   Cytidine + UTP => CMP + H+ + UDP  (cytosol)
   Genes: CRv4_Au5.s13.g4539.t1 or CRv4_Au5.s16.g6690.t1 or CRv4_Au5.s2.g8820.t1

50. UTP:L-glutamine amido-ligase (ADP-forming)
   ATP + L-Glutamine + H2O + UTP => ADP + CTP + L-Glutamate + 2 H+ + Phosphate  (cytosol)
   Genes: CRv4_Au5.s9.g15596.t1

51. UTP phosphohydrolase
   H2O + UTP => H+ + Phosphate + UDP  (cytosol)
   Genes: CRv4_Au5.s6.g12868.t1

52. Uridine triphosphate pyrophosphohydrolase
   H2O + UTP => H+ + Diphosphate + UMP  (cytosol)
   Genes: CRv4_Au5.s11.g2513.t1

53. ATP:UDP phosphotransferase, mitochondria
   ATP + UDP => ADP + UTP  (mitochondria)
   Genes: CRv4_Au5.s26.g9990.t1

54. Cytidine-5'-monophosphate phosphohydrolase
   CMP + H2O => Cytidine + Phosphate  (cytosol)
   Genes: CRv4_Au5.s10.g777.t1 or CRv4_Au5.s13.g4526.t1

55. ATP:cytidine 5'-phosphotransferase
   ATP + Cytidine => ADP + CMP + H+  (cytosol)
   Genes: CRv4_Au5.s13.g4539.t1 or CRv4_Au5.s16.g6690.t1 or CRv4_Au5.s2.g8820.t1

56. cytidine deaminase
   Cytidine + H+ + H2O => Ammonium + Uridine  (cytosol)
   Genes: CRv4_Au5.s13.g4476.t1

57. Cytidine ribohydrolase
   Cytidine + H2O => Cytosine + D-Ribose  (cytosol)
   Genes: CRv4_Au5.s4.g11759.t1

58. cytosine deaminase
   Cytosine + H+ + H2O => Ammonium + Uracil  (cytosol)
   Genes: CRv4_Au5.s12.g3266.t1

59. dATP:cytidine 5'-phosphotransferase, EC 2.7.1.48
   Cytidine + dATP => CMP + dADP + H+  (cytosol)
   Genes: CRv4_Au5.s13.g4539.t1 or CRv4_Au5.s16.g6690.t1 or CRv4_Au5.s2.g8820.t1

60. dGTP:cytidine 5'-phosphotransferase, EC 2.7.1.48
   Cytidine + dGTP => CMP + dGDP + H+  (cytosol)
   Genes: CRv4_Au5.s13.g4539.t1 or CRv4_Au5.s16.g6690.t1 or CRv4_Au5.s2.g8820.t1

61. GTP:cytidine 5'-phosphotransferase
   Cytidine + GTP => CMP + GDP + H+  (cytosol)
   Genes: CRv4_Au5.s13.g4539.t1 or CRv4_Au5.s16.g6690.t1 or CRv4_Au5.s2.g8820.t1

62. ITP:cytidine 5'-phosphotransferase, EC 2.7.1.48
   Cytidine + ITP => CMP + H+ + IDP  (cytosol)
   Genes: CRv4_Au5.s13.g4539.t1 or CRv4_Au5.s16.g6690.t1 or CRv4_Au5.s2.g8820.t1

63. dCMP aminohydrolase
   dCMP + H+ + H2O => dUMP + Ammonium  (cytosol)
   Genes: CRv4_Au5.s33.g11425.t1

64. 2'-Deoxycytidine 5'-monophosphate phosphohydrolase
   dCMP + H2O => Deoxycytidine + Phosphate  (cytosol)
   Genes: CRv4_Au5.s10.g777.t1 or CRv4_Au5.s13.g4526.t1

65. Deoxycytidine aminohydrolase
   Deoxycytidine + H+ + H2O => Deoxyuridine + Ammonium  (cytosol)
   Genes: CRv4_Au5.s13.g4476.t1

66. hydrogen-carbonate:L-glutamine amido-ligase
   2 ATP + L-Glutamine + H2O + Bicarbonate => 2 ADP + Carbamoyl phosphate + L-Glutamate + 2 H+ + Phosphate  (cytosol)
   Genes: CRv4_Au5.s6.g13565.t1 and CRv4_Au5.s28.g10053.t1

67. aspartate carbamoyltransferase, cytosol, EC 2.1.3.2
   L-Aspartate + Carbamoyl phosphate => N-Carbamoyl-L-aspartate + Phosphate  (cytosol)
   Genes: CRv4_Au5.s2.g8400.t1

68. hydrogen-carbonate:L-glutamine amido-ligase, mitochondria, EC 6.3.5.5
   2 ATP + L-Glutamine + H2O + Bicarbonate => 2 ADP + Carbamoyl phosphate + L-Glutamate + 2 H+ + Phosphate  (mitochondria)
   Genes: CRv4_Au5.s6.g13565.t1 and CRv4_Au5.s28.g10053.t1

69. aspartate carbamoyltransferase, mitochondria, EC 2.1.3.2
   L-Aspartate + Carbamoyl phosphate => N-Carbamoyl-L-aspartate + Phosphate  (mitochondria)
   Genes: CRv4_Au5.s2.g8400.t1

70. dihydroorotase, EC 3.5.2.3
   N-Carbamoyl-L-aspartate <=> (S)-Dihydroorotate + H+ + H2O  (mitochondria)
   Genes: CRv4_Au5.s11.g2423.t1

71. dihydroorotate oxidase, mitochondria, EC 1.3.99.11
   (S)-Dihydroorotate + H+ + O2 <=> Hydrogen peroxide + Orotate  (mitochondria)
   Genes: CRv4_Au5.s19.g8082.t1 and CRv4_Au5.s6.g13154.t1

72. orotidine-5'-phosphate decarboxylase
   H+ + Orotidine 5'-phosphate => CO2 + UMP  (cytosol)
   Genes: CRv4_Au5.s1.g1947.t1

73. thioredoxin-disulfide reductase, chloroplast, EC 1.6.4.5, 1.8.1.9
   H+ + NADPH + Oxidized thioredoxin => NADP+ + Reduced thioredoxin  (chloroplast)
   Genes: (CRv4_Au5.s8.g14830.t1 or CRv4_Au5.s2.g8777.t1 or CRv4_Au5.s7.g14543.t1) and (CRv4_Au5.s23.g9860.t1 or CRv4_Au5.s5.g12205.t1 or CRv4_Au5.s14.g5492.t1 or CRv4_Au5.s10.g563.t1)

74. UDP-glucose glucophosphohydrolase, EC 3.6.1.45, 3.6.1.8, 3.6.1.9
   H2O + UDP-glucose => D-Glucose 1-phosphate + 2 H+ + UMP  (cytosol)
   Genes: CRv4_Au5.s18.g8079.t1

75. UDP phosphohydrolase
   H2O + UDP => H+ + Phosphate + UMP  (cytosol)
   Genes: CRv4_Au5.s6.g12868.t1

Genes: CRv4_Au5.s1.g1425.t1, CRv4_Au5.s13.g4640.t1, CRv4_Au5.s2.g8740.t1, CRv4_Au5.s2.g8400.t1, CRv4_Au5.s12.g4237.t1, CRv4_Au5.s16.g6072.t1, CRv4_Au5.s16.g6147.t1, CRv4_Au5.s26.g9990.t1, CRv4_Au5.s1.g1566.t1, CRv4_Au5.s2.g8679.t1, CRv4_Au5.s13.g4539.t1, CRv4_Au5.s16.g6690.t1, CRv4_Au5.s2.g8820.t1, CRv4_Au5.s3.g10960.t1, CRv4_Au5.s3.g10961.t1, CRv4_Au5.s13.g4476.t1, CRv4_Au5.s6.g12868.t1, CRv4_Au5.s10.g777.t1, CRv4_Au5.s13.g4526.t1, CRv4_Au5.s12.g3266.t1, CRv4_Au5.s4.g11759.t1, CRv4_Au5.s12.g2932.t1, CRv4_Au5.s12.g2898.t1, CRv4_Au5.s12.g4161.t1, CRv4_Au5.s9.g15314.t1, CRv4_Au5.s12.g3262.t1, CRv4_Au5.s33.g11425.t1, CRv4_Au5.s27.g10030.t1, CRv4_Au5.s11.g2423.t1, CRv4_Au5.s6.g13154.t1, CRv4_Au5.s19.g8082.t1, CRv4_Au5.s12.g2944.t1, CRv4_Au5.s11.g2513.t1, CRv4_Au5.s16.g6410.t1, CRv4_Au5.s6.g13565.t1, CRv4_Au5.s28.g10053.t1, CRv4_Au5.s1.g1947.t1, CRv4_Au5.s8.g14830.t1, CRv4_Au5.s2.g8777.t1, CRv4_Au5.s7.g14543.t1, CRv4_Au5.s23.g9860.t1, CRv4_Au5.s5.g12205.t1, CRv4_Au5.s14.g5492.t1, CRv4_Au5.s10.g563.t1, CRv4_Au5.s18.g8079.t1, CRv4_Au5.s9.g15596.t1